glycoursodeoxycholic acid
Mus musculus, Comparative Toxicogenomics Database, MeSH C024033

Effects on cell and tissue processes:
- [1-Naphthylisothiocyanate affects bile acid metabolic process] which results in decreased abundance of glycoursodeoxycholic acid, in Bile (PMID 37348807)
- [Arsenic affects bile acid metabolic process] which results in increased abundance of glycoursodeoxycholic acid, in Feces (PMID 39317010)
- [beta-hexachlorocyclohexane affects bile acid metabolic process] which results in decreased abundance of glycoursodeoxycholic acid, in Gallbladder (PMID 28392238)
- [Dichlorodiphenyl Dichloroethylene affects bile acid metabolic process] which results in increased abundance of glycoursodeoxycholic acid, in Gallbladder (PMID 28392238)
- tectorigenin inhibits the reaction [[1-Naphthylisothiocyanate affects bile acid metabolic process] which results in decreased abundance of glycoursodeoxycholic acid], in Bile (PMID 37348807)
- [Methamphetamine results in decreased regulation of bile acid metabolic process] which results in decreased abundance of glycoursodeoxycholic acid, in Cecum (PMID 35688268)
- [obeticholic acid results in decreased regulation of bile acid metabolic process] which results in decreased abundance of glycoursodeoxycholic acid, in Cecum (PMID 35688268)
